Protein: KLC1 (kinesin light chain 1)
Species: Homo sapiens
Database: PhosphoSitePlus regulatory sites
Protein type: Microtubule-binding; Motor
UniProt: Q07866

Modified sites with a known effect (1):
- S460 phosphorylation: YKACKVDsPTVTTTL | function: protein processing | note: inhibits the axonal transport; promotes amyloidogenic processing of APP | PMID 31806024
